L-tryptophan degradation via kynurenine pathway in Burkholderia cenocepacia (strain HI2424)

Class: Amino-acid degradation

Sub-pathway: L-kynurenine from L-tryptophan
Step 1 of 2: Tryptophan 2,3-dioxygenase, gene kynA (Bcen2424_2579), UniProt A0KA02, EC 1.13.11.11
  L-tryptophan + O2 = N-formyl-L-kynurenine [RHEA:24536]
  Cofactors: heme
  Function: Heme-dependent dioxygenase that catalyzes the oxidative cleavage of the L-tryptophan (L-Trp) pyrrole ring and converts L-tryptophan to N-formyl-L-kynurenine. Catalyzes the oxidative cleavage of the indole moiety.
  Evidence for the pathway: by sequence model
Step 2 of 2: Kynurenine formamidase, gene kynB (Bcen2424_2577), UniProt A0KA00, EC 3.5.1.9
  N-formyl-L-kynurenine + H2O = L-kynurenine + formate + H(+) [RHEA:13009]
  Cofactors: Zn(2+)
  Function: Catalyzes the hydrolysis of N-formyl-L-kynurenine to L-kynurenine, the second step in the kynurenine pathway of tryptophan degradation.
  Evidence for the pathway: by sequence model
